Extracellular exchange in Escherichia coli W
Subsystem of iWFL_1372, a genome-scale metabolic model of Escherichia coli W. It holds 384 reactions.

Boundary reactions, extracellular space, leaves the system: (S)-Propane-1,2-diol; 1,4-alpha-D-glucan; (R)-Propane-1,2-diol; 1,5-Diaminopentane; 2',3'-Cyclic AMP; 2',3'-Cyclic CMP; 2',3'-Cyclic GMP; 2',3'-Cyclic UMP; 2,3-diaminopropionate; Meso-2,6-Diaminoheptanedioate; 2-Dehydro-3-deoxy-D-gluconate; 3,4-Dihydroxyphenylacetaldehyde; 3 AMP; Glycerol; 3 CMP; Guanosine 3 phosphate; 3-hydroxycinnamic acid; 3-Hydroxypropanoate; Cytosine; Cu+; Hydrogen cyanide; Cyanate; D-Cysteine; 3-(3-hydroxy-phenyl)propionate; 3 UMP; 4-Aminobutanoate; 4-Hydroxyphenylacetaldehyde; 5-Dehydro-D-gluconate; 5-Methylthio-D-ribose; L-alanine-D-glutamate; L-alanine-D-glutamate-meso-2,6-diaminoheptanedioate; L-alanine-D-glutamate-meso-2,6-diaminoheptanedioate-D-alanine; L-alanine-L-glutamate; L-Cysteine; Cytidine; Deoxyadenosine; DAMP; Decanoate (n-C10:0); DCMP; Deoxycytidine; Dodecanoate (n-C12:0); DGMP; Deoxyguanosine; Acetate; Acetoacetate; Acetaldehyde; N-Acetyl-D-galactosamine; Dihydroxyacetone; DIMP C10H12N4O7P; (R)-Glycerate; Deoxyinosine; Dimethyl sulfide; N-Acetyl-D-galactosamine 1-phosphate; N-Acetyl-D-glucosamine; N-Acetyl-D-glucosamine 1-phosphate; Dimethyl sulfoxide; Dopamine; Glycerol 2-phosphate; Doxorubicin; DTMP; DUMP; N-Acetyl-D-mannosamine; N-Acetylmuramate; N-Acetylneuraminate; 4-Amino-4-deoxy-L-arabinose modified core oligosaccharide lipid A; O-Acetyl-L-serine; Adenine; Adenosine; Deoxyuridine; (enterobacterial common antigen)x4 core oligosaccharide lipid A; Phosphoethanolamine KDO(2)-lipid (A); Enterochelin; Ethanolamine; Adenosylcobalamin; Silver; Ethanesulfonate; Glycerol 3-phosphate; Ethanol; D-Fructose 6-phosphate; Formaldehyde; Agmatine; 2-Oxoglutarate; Beta-Alanine; D-Alanine; L-Alanine; D-Alanyl-D-alanine; D-Allose; Glycolate; Allantoin; AMP; Fe(III)dicitrate; Ferric 2,3-dihydroxybenzoylserine; GMP; Fe(III)hydroxamate; Fe(III)hydoxamate, unloaded; N-Acetyl-D-glucosamine(anhydrous)N-Acetylmuramic acid; L-Arabinose; Arbutin; Aerobactin minus Fe3; Aerobactin; L-Arginine; Ferrichrome; Ferrichrome minus Fe(III); Fe-enterobactin; Generic ferrioxamine-Fe-III; Ferroxamine minus Fe(3); Formate; D-Fructose; L-Ascorbate; L-Asparagine; Arsenite; Fructoselysine; L-Aspartate; Guanosine; Biotin; Butyrate (n-C4:0); Butanesulfonate; Cobinamide; D-Fructuronate; L-Fucose; Fumarate; Fusidic acid; D-Glucose 1-phosphate; Sn-Glycero-3-phosphocholine; Sn-Glycero-3-phosphoethanolamine; Glycerophosphoglycerol; Cadmium; Cys Gly; Sn-Glycero-3-phospho-1-inositol; Choline; Oxidized glutathione; N,N'-diacetylchitobiose; Citrate; Chloramphenicol; CMP; Glycerophosphoserine; D-Glucose 6-phosphate; D-Galactose; Beta D-Galactose; Alpha-D-Galactose 1-phosphate; D-Galactarate; D-Galactonate; Core oligosaccharide lipid A; Core oligosaccharide lipid A diphosphate; L-Galactonate; Galactitol; Reduced glutathione; D-Galacturonate; D-Glucosamine; Coprogen.
Boundary reactions, extracellular space, leaves the system: Coprogen unloaded (no Fe(III)); L-Carnitine; D-Carnitine; D-Glucosamine 6-phosphate; GTP; Gamma-butyrobetaine; GDP; Guanine; D-Gluconate; D-Glucarate; Hydrogen; D-Glucuronate; D-Glucuronate 1-phosphate; L-Glutamine; Hydrogen peroxide; L-Glutamate; Glycine; D-Glyceraldehyde; Glycine betaine; Octadecenoate (n-C18:1); Octanoate (n-C8:0); Ornithine; Orotate; Phenylacetaldehyde; Phenethylamine; Hydrogen sulfide; L-Phenylalanine; Protoheme; (R)-Pantothenate; Hepta-acylated core oligosaccharide lipid A (E. coli); Propionate (n-C3:0); Propanal; Phenylpropanoate; Phosphonate; L-Proline; L-Prolinylglycine; Psicoselysine; Hepta-acylated KDO(2)-lipid (A); O-Phospho-L-serine; Putrescine; Pyridoxamine; Pyridoxal; Pyridoxine; Pyruvate; Quinate; Hexadecanoate (n-C16:0); Alpha-D-Ribose 5-phosphate; Rifampin; D-Ribose; L-Rhamnose; D-Sorbitol; Hexadecenoate (n-C16:1); D-Serine; L-Serine; Shikimate; Sulfur dioxide; Sulfite; Spermidine; Succinate; Mercury charged 2; Sucrose; Sulfoacetate; D-tartrate; L-Histidine; L-tartrate; Taurine; Thiocyanate; Thiamin; L-Homoserine; L-Threonine; L-Threonine O-3-phosphate; Thymine; Thymidine; Trimethylamine; Trimethylamine N-oxide; Trehalose; L-Tryptophan; Thiosulfate; Tetradecanoate (n-C14:0); Tetradecenoate (n-C14:1); Tetracycline; Hexanoate (n-C6:0); Tyramine; L-Tyrosine; Phosphotyrosine; UDP-N-acetyl-D-glucosamine; UDP-N-acetyl-D-galactosamine; Hypoxanthine; UDPglucose; UDPgalactose; UDP-D-glucuronate; UMP; Uracil; Urea; Uridine; L-Valine; L-Idonate; Xanthine; Xanthosine 5'-phosphate; Xanthosine; L-Isoleucine; D-Xylose; L-Xylulose; IMP; Indole; Myo-Inositol; Inosine; Isethionic acid; KDO(2)-lipid IV(A); D-Lactate; L-Lactate; Lactose; L-Leucine; KDO(2)-lipid (A); Cold adapted KDO(2)-lipid (A); Lipoate; L-Lysine; L-Lyxose; D-Malate; L-Malate; Maltose; Maltohexaose; Maltopentaose; Maltotriose; Maltotetraose; D-Mannose; D-Mannose 6-phosphate; 2(alpha-D-Mannosyl)-D-glycerate; Melibiose; Methanol; D-Methionine; L-Methionine; L-methionine-R-sulfoxide; L-Methionine Sulfoxide; Minocycline; Myo-Inositol hexakisphosphate; S-Methyl-L-methionine; D-Mannitol; Methanesulfonate; Nitrous oxide; Nicotinate; NMN; Nitric oxide; Nitrite; Nitrate; Novobiocin; (O16 antigen)x4 core oligosaccharide lipid A; Superoxide anion; Octadecanoate (n-C18:0); Iron.
Boundary reactions, extracellular space, leaves the system: KO-KDO-LIPID A; Ferrioxamine-B-fe; 4-Hydroxyphenylacetate; Ferrioxamine-B; Tricarballylate; Trithionate; 4-Hydroxy-L-threonine; 4-Aminobenzoate; Ferrioxamine-E-fe; Ferrioxamine-E; 2-3-dihydroxybenzoylserine trimer; Cis-Aconitate; Tetrathionate; Salmochelin-S4; Oxaloacetate; Salmochelin-S2-Fe-III; L Cystine; 2-3-dihydroxybenzoylserine trimer-Fe-III; Salmochelin-S2; Deoxyribose; N Ribosylnicotinamide; Salmochelin-S4-Fe-III; D-Glycerate 2-phosphate; Aminoimidazole-riboside; 1-deoxy-D-xylulose; 3-Phospho-D-glycerate; Ferrioxamine-G-fe; Formamide; Membrane LPS mixture; Salmochelin-SX; 2-Aminoethylphosphonate; Isocitrate; Phosphoenolpyruvate; O-antigen-x20-core-oligosaccharide-lipid-A; Undecaprenyl diphosphate galactose-rhamnose-mannose-abequose; D-Tagatose; Residual-atoms-of-reaction-DMBZIDSYN; Undecaprenyl diphosphate galactose-rhamnose-mannose-abequose-acetyl; L-gulonate; O6 antigen x4 core oligosaccharide lipid A; Ferrioxamine-G; 3 Hydroxyphenylacetic acid; Diacetyl C4H6O2; D Arabinose; Cellobiose; R R 2 3 Butanediol C4H10O2; Ribitol; Benzoate; 1,3-Propanediol; D-Arabitol; 3 Nitrotyramine; 6 Aminopenicillanic acid; 4 Hydroxyphenylacetic acid; Penicillin G; Phenylacetic acid; Salicin; D Galactosamine; Raffinose.
Boundary reactions, extracellular space, both ways: Copper; Fe2+; Iron (Fe3+); Calcium; Cob(I)alamin; Chloride; CO2; Co2+; D-Glucose; H+; H2O; Phosphate; Selenate; Selenite; Sulfate; Tungstate; Zinc; Potassium; Magnesium; Manganese; Molybdate; Sodium; Ammonium; Nickel; O2.
Boundary reactions, extracellular space, closed by default: Chitobiose.